Organism: Homo sapiens
Source: miRTarBase
Content: experimentally tested microRNA to target interactions; genes are those of the organism named

Repressed targets with strong evidence (18):
- BACH1 (BTB domain and CNC homolog 1): Western blotting (site UUUGCUUUAAUUGCUACUGUACUUGCUUUGAAAGAUUAC, AGAUGGUCUUACCUGAAUCUUAGGGCUUUGUUCUUCGGC); PMID 32665904
- CCBE1 (collagen and calcium binding EGF domains 1): Luciferase reporter assay, Microarray, qRT-PCR, Western blot (site CGUGUCGAUGUGCUUUGG, CGUGUCGAACACGAAACG); PMID 28419078
- CD244 (CD244 molecule): Luciferase reporter assay, Western blotting, qRT-PCR (site UUGCACAUCAGCAUCUGCUUUGG); PMID 36845111
- CD44 (CD44 molecule (IN blood group)): Immunohistochemistry, Luciferase reporter assay, Western blot (site TTTTTGTTTTTTGTGTTTTGT); Immunohistochemistry, Luciferase reporter assay, Western blot, qrt-pcr, microarray; PMID 21149267, 31788082
- CDC42 (cell division cycle 42): Immunohistochemistry, Luciferase reporter assay, Western blot (site actttgtgttgctgttggaaacg); Luciferase reporter assay, qRT-PCR, Western blot (site GUAACAGAACCAUUGUGCAAUG, GUAACAGAACCAUUGACGUUUG); PMID 21149267, 23337504
- E2F1 (E2F transcription factor 1): Luciferase reporter assay, Western blot (site UGUUCCCUCCUGCUUUGG, UGUUCCCUCCCAAGCCAG); Luciferase reporter assay, Western blot, Other, qrt-pcr; PMID 19597470, 32884568
- EGR2 (early growth response 2): Luciferase reporter assay, qRT-PCR, Western blot; PMID 25935837
- ELF1 (E74 like ETS transcription factor 1): Luciferase reporter assay, Western blotting, RNA-seq, qRT-PCR; PMID 34201504
- HDAC4 (histone deacetylase 4): Luciferase reporter assay, Western blotting, qRT-PCR (site AAUCACUGCUUUGA); PMID 37711168
- MSI1 (musashi RNA binding protein 1): Luciferase reporter assay, qRT-PCR, Western blot (site UUCCGUUUUCUGAUUUGCUUUGG, UUCCGUUUUCUGAUUACGAAAACG); Luciferase reporter assay, qRT-PCR, Western blotting (site AUUCCGUUUUCUGAUUUGCUUUGG); PMID 27904681, 32801889
- PDCD4 (programmed cell death 4): Luciferase reporter assay, Microarray, qRT-PCR, Western blot; PMID 26045986
- PRRX1 (paired related homeobox 1): Luciferase reporter assay, Western blotting, Immunoprecipitaion (IP), Immunohistochemistry (IHC), qRT-PCR; PMID 32368097
- SH3GL2 (SH3 domain containing GRB2 like 2, endophilin A1): Luciferase reporter assay (site ACCACTGCTTTGGCA, ACCACGAAGCCAGCA); PMID 23029364
- SNHG3 (small nucleolar RNA host gene 3): Luciferase reporter assay, Western blotting, qRT-PCR; PMID 31956955
- SP1 (Sp1 transcription factor): Luciferase reporter assay (site GCTTTG, GCTTTGA); PMID 23670210
- SYT7 (synaptotagmin 7): Luciferase reporter assay; PMID 31663645
- TAP1 (transporter 1, ATP binding cassette subfamily B member): Luciferase reporter assay, qRT-PCR (site TCACATATGCTTTGC); PMID 36119061
- XBP1 (X-box binding protein 1): Luciferase reporter assay, Western blotting, qRT-PCR, Flow cytometry; PMID 32386518

Tested and not found to be a functional target (2):
- VEGFA (vascular endothelial growth factor A): ELISA, Luciferase reporter assay; PMID 18320040
- NTRK3 (neurotrophic receptor tyrosine kinase 3): Luciferase reporter assay; PMID 19370765

Weak evidence from CLASH, PMID 23622248 (21):
- CASP8AP2 (caspase 8 associated protein 2)
- RPS4X (ribosomal protein S4 X-linked)
- PKM (pyruvate kinase M1/2)
- PIK3R4 (phosphoinositide-3-kinase regulatory subunit 4)
- ZMYM3 (zinc finger MYM-type containing 3)
- FAM168B (family with sequence similarity 168 member B)
- PRMT8 (protein arginine methyltransferase 8)
- NCS1 (neuronal calcium sensor 1)
- VMA21 (vacuolar ATPase assembly factor VMA21)
- H2AC6 (H2A clustered histone 6)
- USP9X (ubiquitin specific peptidase 9 X-linked)
- THRA (thyroid hormone receptor alpha)
- AGO1 (argonaute RISC component 1)
- PFKFB3 (6-phosphofructo-2-kinase/fructose-2,6-biphosphatase 3)
- TRRAP (transformation/transcription domain associated protein)
- SLIT2 (slit guidance ligand 2)
- H3C2 (H3 clustered histone 2)
- RPS2 (ribosomal protein S2)
- TUBB (tubulin beta class I)
- NUP153 (nucleoporin 153)
- SNRPD3 (small nuclear ribonucleoprotein D3 polypeptide)

Weak evidence from Genotyping, PMID 24436253 (1):
MAP2K5

Weak evidence from HITS-CLIP, PMID 19536157 (5):
- FBXL17 (F-box and leucine rich repeat protein 17)
- SLC4A2 (solute carrier family 4 member 2)
- CELF1 (CUGBP Elav-like family member 1)
- JPH1 (junctophilin 1)
- RIMBP2 (RIMS binding protein 2)

Weak evidence from HITS-CLIP, PMID 23313552 (11):
- CAPZA1 (capping actin protein of muscle Z-line subunit alpha 1)
- CNBP (CCHC-type zinc finger nucleic acid binding protein)
- HYCC2 (hyccin PI4KA lipid kinase complex subunit 2)
- KIAA0930 (KIAA0930)
- NCMAP (non-compact myelin associated protein)
- NEGR1 (neuronal growth regulator 1)
- PLEKHA8 (pleckstrin homology domain containing A8)
- PTGFRN (prostaglandin F2 receptor inhibitor)
- RBM23 (RNA binding motif protein 23)
- SFT2D3 (SFT2 domain containing 3)
- SLC1A5 (solute carrier family 1 member 5)

Weak evidence from HITS-CLIP, PMID 23824327 (21):
- PHF13 (PHD finger protein 13)
- PCK1 (phosphoenolpyruvate carboxykinase 1)
- SLCO3A1 (solute carrier organic anion transporter family member 3A1)
- RASA4 (RAS p21 protein activator 4)
- VPS52 (VPS52 subunit of GARP complex)
- SP4 (Sp4 transcription factor)
- COL19A1 (collagen type XIX alpha 1 chain)
- COX7A2L (cytochrome c oxidase subunit 7A2 like)
- TNRC6B (trinucleotide repeat containing adaptor 6B)
- DCP2 (decapping mRNA 2)
- BSPRY (B-box and SPRY domain containing)
- HRK (harakiri, BCL2 interacting protein)
- PPIC (peptidylprolyl isomerase C)
- GPR171 (G protein-coupled receptor 171)
- ROBO1 (roundabout guidance receptor 1)
- CRLS1 (cardiolipin synthase 1)
- RTP4 (receptor transporter protein 4)
- HCFC2 (host cell factor C2)
- CLEC17A (C-type lectin domain containing 17A)
- IRX2 (iroquois homeobox 2)
- BCL11B (BCL11 transcription factor B)

Weak evidence from HITS-CLIP, PMID 27418678 (1):
- RNF150 (ring finger protein 150)

Weak evidence from HITS-CLIP, PMID 28735896 (1):
TP53

Weak evidence from PAR-CLIP, PMID 20371350 (8):
TGFBR3, CDV3, ZBTB16, EFNA3, LZIC, YWHAH, PAFAH1B2, CCDC88C

Weak evidence from PAR-CLIP, PMID 21572407 (11):
TARBP2 MOSMO CRKL ARHGAP12 TJAP1 SGO1 GFPT1 PCMT1 SLC35E1 KPNA1 ZNF460

Weak evidence from PAR-CLIP, PMID 22012620 (13):
- PHC3 (polyhomeotic homolog 3)
- NXT2 (nuclear transport factor 2 like export factor 2)
- HACD3 (3-hydroxyacyl-CoA dehydratase 3)
- DHX35 (DEAH-box helicase 35)
- SDR16C5 (short chain dehydrogenase/reductase family 16C member 5)
- ARB2A (ARB2 cotranscriptional regulator A)
- TOMM40L (translocase of outer mitochondrial membrane 40 like)
- LRRC8A (leucine rich repeat containing 8 VRAC subunit A)
- SPTLC2 (serine palmitoyltransferase long chain base subunit 2)
- MED28 (mediator complex subunit 28)
- SYNPO (synaptopodin)
- NAA50 (N-alpha-acetyltransferase 50, NatE catalytic subunit)
- PEX14 (peroxisomal biogenesis factor 14)

Weak evidence from PAR-CLIP, PMID 22100165 (8):
MAP3K2, RCC2, GLRA2, BCAS1, RIMOC1, ABCB5, TMBIM4, ONECUT2

Weak evidence from PAR-CLIP, PMID 22291592 (4):
- AGBL3 (AGBL carboxypeptidase 3)
- BBX (BBX high mobility group box domain containing)
- GUCY1A2 (guanylate cyclase 1 soluble subunit alpha 2)
- ZC3H6 (zinc finger CCCH-type containing 6)

Weak evidence from PAR-CLIP, PMID 23446348 (9):
MLH1, MTA3, ORC5, PNRC2, SFTPB, SMG1, SPATA2, ZBTB18, ZNF566

Weak evidence from PAR-CLIP, PMID 23592263 (8):
- ATL3 (atlastin GTPase 3)
- BLOC1S2 (biogenesis of lysosomal organelles complex 1 subunit 2)
- MDM2 (MDM2 proto-oncogene)
- METTL21A (methyltransferase 21A, HSPA lysine)
- SLC19A3 (solute carrier family 19 member 3)
- SRP9 (signal recognition particle 9)
- URM1 (ubiquitin related modifier 1)
- ZNF800 (zinc finger protein 800)

Weak evidence from PAR-CLIP, PMID 23708386 (3):
KRTAP4-9, TRIM24, CLTB

Weak evidence from PAR-CLIP, PMID 26701625 (6):
LRRC58, CLUH, NCEH1, DENND6A, PLEKHB2, CLDN4

Weak evidence from PAR-CLIP, PMID 27292025 (4):
- CDC37 (cell division cycle 37, HSP90 cochaperone)
- ZNF648 (zinc finger protein 648)
- ZNF217 (zinc finger protein 217)
- SLC38A9 (solute carrier family 38 member 9)

microRNA: hsa-miR-330-3p
